POLM (Homo sapiens): relations recorded in Comparative Toxicogenomics Database
Pathway Commons computed the links between genes from records about chemicals. Many just mean that two genes share a chemical or a treatment in the cited papers.

POLM has its expression controlled by TGFB1 [PMID 30165855].
POLM is affected by 17beta-estradiol [PMID 22574217, 30165855]; 2-methylcholine [PMID 21179406]; N(alpha)-methyl-L-tryptophan [PMID 31054353]; acrolein [PMID 32699268]; alpha-pinene [PMID 32699268]; amphotericin B [PMID 20849824]; benzo[a]pyrene [PMID 27901495]; bisphenol A [PMID 36232920]; bortezomib [PMID 20977926]; caffeine [PMID 35688186]; cisplatin [PMID 20849824]; coumarin [PMID 35688186]; cyclophosphamide [PMID 20849824]; doxorubicin [PMID 29803840]; ozone [PMID 32699268]; raloxifene hydrochloride [PMID 16497877]; taurine [PMID 16579726]; volatile organic compound [PMID 32699268].